Possible Homo sapiens genes, matched automatically to the figure's text: MAP2K7, MAP2K4, MAP2K6, MAPK3, MAP2K5, MAP2K3, MAPK11, TFPI, ERG28, MAPK1, MAPK10, KCNH6, MAPK12, MAPK14, MAPK8, MAPK13, MAPK9

Caption: The C. neoformans HOG pathway. The HOG pathway consists of multiple signaling components and is involved in a variety of stress responses, including osmotic, oxidative, and heavy metal stresses, breaches of cell wall integrity, and anti-fungal drug responses. Following exposure to an environmental cue, signals are transmitted to downstream genes of the HOG pathway via a two-component-like phosphorelay system and a HOG MAPK module composed of Ssk2 MAPK kinase kinase, Pbs2 MAPK kinase, and Hog1 MAPK.
Paper: The Stress-Activated Signaling (SAS) Pathways of a Human Fungal Pathogen, Cryptococcus neoformans. Kwang-Woo Jung, et al. Mycobiology. 2009 Sep;37(3):161-170. PMC3749383, F1
Pathway figure: Stress-Activated Signaling (SAS) Pathways of a Human Fungal Pathogen, Cryptococcus neoformans
